A compound

## Properties
- Formula: C13H20N2O2
- Exact mass: 236.1525
- Mol weight: 236.31

## Classification
- Anatomical Therapeutic Chemical (ATC) classification > N NERVOUS SYSTEM > N01 ANESTHETICS > N01B ANESTHETICS, LOCAL > N01BA Esters of aminobenzoic acid > N01BA01 this compound
- Drug groups > Neuropsychiatric agent > DG02030  Anesthetics > DG01675  Local anesthetic > DG01674  Esterified local anesthetic

Name of this compound: Metabutethamine
KEGG compound C17723

## Comment
- ATC code: N01BA01
- Drug group: DG01674

## Cross-references
- CAS: 4439-25-2
- PubChem: 96024053
- ChEBI: 81295
- J-GLOBAL: J8.728I
